EC 3.1.7.2: guanosine-3',5'-bis(diphosphate) 3'-diphosphatase

Reaction catalysed:
- guanosine 3',5'-bis(diphosphate) + H2O = GDP + diphosphate + H(+)
Other names: (ppGpp)ase; Guanosine-3',5'-bis(diphosphate) 3'-pyrophosphohydrolase; Penta-phosphate guanosine-3'-diphosphohydrolase; Penta-phosphate guanosine-3'-pyrophosphohydrolase
Class: Hydrolases (EC 3.-.-.-) > Acting on ester bonds (EC 3.1.-.-) > Diphosphoric monoester hydrolases (EC 3.1.7.-)
Rhea reactions: guanosine 3',5'-bis(diphosphate) + H2O = GDP + diphosphate + H(+) (RHEA:14253); guanosine 3'-diphosphate 5'-triphosphate + H2O = GTP + diphosphate + H(+) (RHEA:33055)
Cofactors recorded on its proteins: Mn(2+) (19), Mg(2+) (3)
Pathways recorded on its proteins:
- Purine metabolism; ppGpp biosynthesis; ppGpp from GDP (14)
- Purine metabolism; ppGpp biosynthesis; ppGpp from GTP (4)

Swiss-Prot proteins (19 in 19 organisms):
- Aquifex aeolicus (strain VF5): spoT (O67012)
- Borreliella burgdorferi (strain ATCC 35210 / DSM 4680 / CIP 102532 / B31) (Borrelia burgdorferi): spoT (O51216)
- Danio rerio (Zebrafish) (Brachydanio rerio): hddc3 (Q568P1)
- Drosophila melanogaster (Fruit fly): Mesh1 (Q9VAM9)
- Escherichia coli (strain K12): spoT (P0AG24)
- Escherichia coli O157:H7: spoT (P0AG25)
- Haemophilus influenzae (strain ATCC 51907 / DSM 11121 / KW20 / Rd): spoT (P43811)
- Homo sapiens (Human): HDDC3 (Q8N4P3)
- Mus musculus (Mouse): Hddc3 (Q9D114)
- Mycobacterium tuberculosis (strain ATCC 25618 / H37Rv): relA (P9WHG9)
- Mycobacterium tuberculosis (strain CDC 1551 / Oshkosh): relA (P9WHG8)
- Mycoplasmoides genitalium (strain ATCC 33530 / DSM 19775 / NCTC 10195 / G37) (Mycoplasma genitalium): spoT (P47520)
- Mycoplasmoides pneumoniae (strain ATCC 29342 / M129 / Subtype 1) (Mycoplasma pneumoniae): spoT (P75386)
- Shigella flexneri: spoT (P0AG26)
- Spiroplasma citri: spoT (O34098)
- Streptococcus dysgalactiae subsp. equisimilis (Streptococcus equisimilis): relA (Q54089)
- Synechocystis sp. (strain ATCC 27184 / PCC 6803 / Kazusa): spoT (P74007)
- Vibrio cholerae serotype O1 (strain ATCC 39315 / El Tor Inaba N16961): spoT (Q9KNM2)
- Xenopus tropicalis (Western clawed frog) (Silurana tropicalis): hddc3 (Q28C98)
